Pathway figure: Simplified synthetic pathway leading to the formation of the active metabolite 1,25(OH)2D
Paper: Metabolic syndrome: A review of the role of vitamin D in mediating susceptibility and outcome. Richard C Strange, et al. World J Diabetes. 2015 Jul 10;6(7):896-911. PMC4499524, F2

Caption: Simplified synthetic pathway leading to the formation of the active metabolite 1,25(OH)2D. UVB: Ultraviolet B.
